Functional roles, each with the reactions it catalyses.

Phosphate ABC transporter, periplasmic phosphate-binding protein PstS (TC 3.A.1.7.1)
  H2O [inside] + ATP [inside] + Phosphate [outside] => ADP [inside] + 2 Phosphate [inside] + H+ [inside] (rxn05145)
DNA polymerase III alpha subunit (EC 2.7.7.7)
  (nothing) <=> DNA replication (rxn13783)

These steps belong to the SEED subsystem Phosphate-binding DING proteins.
Class: Experimental Subsystems